# ESAM
Organism: Homo sapiens
Protein name: Endothelial cell-selective adhesion molecule

Ligands in cell-cell communication lists:
SELPLG (P-selectin glycoprotein ligand 1): listed by CellTalkDB, LIANA consensus, LRdb, NicheNet v1, OmniPath ligrecextra, Ramilowski 2015, iTALK; putative; predicted; PMID 32196115
ESAM (Endothelial cell-selective adhesion molecule): listed by CellChatDB v2, CellPhoneDB v5, ConnectomeDB2025, ICELLNET v2, NicheNet v1, NicheNet v2; ESAM signalling; cell-cell contact; KEGG: hsa04514; adhesion-adhesion; Cell adhesion; PMID 11279107
MAGI1 (Membrane-associated guanylate kinase, WW and PDZ domain-containing protein 1): listed by Cellinker (via LIANA)
ROBO3 (Roundabout homolog 3): listed by Cellinker (via LIANA)